Receptor: PTCH1
Organism: Gallus gallus
Protein name: Protein patched homolog 1

Ligands in cell-cell communication lists:
DHH: listed by ConnectomeDB2025; inferred from the human pair; PMID 10050855, 9811851
IHH (Indian hedgehog protein): listed by ConnectomeDB2025; PMID 10050855, 8662546, 9811851
SCUBE2: listed by ConnectomeDB2025; inferred from the human pair; PMID 19480626
SHH (Sonic hedgehog protein): listed by ConnectomeDB2025; inferred from the human pair; PMID 10050855, 9811851